Ttll4 (tubulin tyrosine ligase-like family, member 4)
Mus musculus, PhosphoSitePlus regulatory sites

Protein type: EC 6.-.-.-; Ligase
UniProt: Q80UG8

Modified sites with a known effect (2):
- Y815 phosphorylation: VNKKNTEyQANADET | domain TTL | function: enzymatic activity, induced | PMID 34084286
- S1136 phosphorylation: KKSQAGLsPISRKTL | function: enzymatic activity, induced | PMID 34084286
